EC 1.3.5.2: dihydroorotate dehydrogenase (quinone) (BRENDA) (part 9 of 9)
Reaction: (S)-dihydroorotate + a quinone = Orotate + a quinol

Cloning:
- expressed in Escherichia coli BL21 (DE3) cells; Homo sapiens [Munier-Lehmann 2015]
- expressed in Escherichia coli Bl21-CodonPlus (DE3)-RP cells; Toxoplasma gondii [Hegewald 2013]
- expressed in Escherichia coli DH5alpha TAP330, lacking the endogenous gene for the bacterial dihydroorotate dehydrogenase, pyrimidine auxotroph; Homo sapiens [Davis 1997, Copeland 1995]
- expressed in Escherichia coli XL-1 Blue, histidine tagged; Mus musculus, Homo sapiens, Rattus norvegicus [Ullrich 2001, Bader 1998]
- expressed in pyr4 mutants of Ustilago maydis; Homo sapiens [Zameitat 2007]
- expression in Escherichia coli; Plasmodium falciparum, Phytophthora infestans, Solanum tuberosum [Malmquist 2008, Garavito 2019]
- expression in Escherichia coli BL21(DE3) TAP330, a pyrD(-) minus derivative; Enterococcus faecalis [Marcinkeviciene 2000]
- expression in Escherichia coli pyrD using a construct with His-tag fusion; Homo sapiens, Plasmodium falciparum [Heikkilä 2007]
- expression of complete catalytically active enzyme in SF21 insect cells of Spodoptera frugiperda with baculovirus vector system; Rattus norvegicus [Bader 1998]
- expression of GFP-tagged enzyme in SW480 cells; Homo sapiens [Hail 2010]
- expression of the expression construct pET28b-TEVpfDHODDELTA384413 in Escherichia coli strain BL21; Plasmodium falciparum [Booker 2010]
- full-length DHODH and N-terminally truncated DHODH, which lacks the targeting sequence and the transmembrane domain recombinantly expressed in Escherichia coli BL21; Candida albicans [Zameitat 2006]
- overexpression of Escherichia coli dihyroorotate dehyrogenase in same strain, partially deleted for the chromosomal pyrD gene, clone selection followed by ampicillin and by complementation of the pyrimidine requirement; Escherichia coli [Bjoernberg 1999]

Purification:
- ammonium sulfate precipitation, affinity chromatography, ion-exchange chromatography; Homo sapiens [Copeland 1995]
- by nickel agarose chromatography; Homo sapiens, Plasmodium falciparum [Heikkilä 2007]
- cation-, anion-exchange, gel filtration; Plasmodium falciparum [Krungkrai 1995]
- full-length DHODH and N-terminally truncated DHODH, by affinity chromatography; Candida albicans [Zameitat 2006]
- ion-exchange, ammonium sulfate precipitation, gel filtration; Escherichia coli [Bjoernberg 1999]
- ion-exchange, hydroxyapatite, gel filtration for U937, cation-exchange for spleen; Homo sapiens [Bruneau 1998]
- Ni-NTA column chromatography; Toxoplasma gondii [Hegewald 2013]
- Ni2+/nitrilotriacetate column; Mus musculus, Homo sapiens, Rattus norvegicus [Ullrich 2001, Bader 1998]
- recombinant His-tagged mutant DHODDELTA384-413 from Escherichia coli by affinity chromatography and gel filtration; Plasmodium falciparum [Booker 2010]
- recombinant protein using immobilized Ni2+ affinity chromatography, full-length protein is solubilized by dodecyl D-maltoside; Homo sapiens [Rodriguez 2020]
- recombinant protein, His8-tag; Drosophila melanogaster [Loffler 2002]
- reproducible method for preparation of mitochondria-rich fraction from sporozoites, which maintain high specific activities of dehydrogenases, such as type II NADH dehydrogenase, followed by glycerol-3-phosphate dehydrogenase, malate:quinone oxidoreductase, complex II, and dihydroorotate dehydrogenase; Eimeria tenella [Matsubayashi 2019]
- streptomycin sulfate precipitation, anion-exchange, gel filtration; Enterococcus faecalis [Marcinkeviciene 2000]
- Talon resin column chromatography; Homo sapiens [Munier-Lehmann 2015]

Renaturation:
- solubilization of full-length enzyme using by dodecyl D-maltoside in order to obtain planar lipid bilayers that are detergent-free. The presence of tetraoleyl cardiolipin in the bilayers significantly enhances the binding between the bilayer and truncated human DHODH. Addition of coenzyme Q10 does not have a detectable effect when compared to bilayers consisting only of 1-palmitoyl-2-oleoyl-glycero-3-phosphocholine; Homo sapiens [Rodriguez 2020]

Application:
- kinetic isotope effects on flavin reduction in anaerobic stopped-flow experiments, are about 3fold for DHO labeled at the 5-position, about 4fold for DHO labeled at the 6-position, and about 6-7fold for DHO labeled at both the 5- and 6-positions, at a pH value above the pKa controlling reduction, no isotope effect was observed for DHO deuterated at the 5-position, which is consistent with a stepwise reaction, above the kinetic pKa, the deprotonation of C5 is fast enough that it does not contribute to the observed rate constant and, therefore, is not isotopically sensitive; Escherichia coli [Fagan 2006]
- kinetic isotope effects on flavin reduction in anaerobic stopped-flow experiments, pKa near 9.4 controlling reduction, similar to that previously reported for the Escherichia coli enzyme; Homo sapiens [Fagan 2006]
- three types of hydrogen bonding pathways, hydrogen bonding of the active base serine to a water molecule, which is hydrogen bonded to the substrate carboxylate group or a threonine residue, the threonine residue is positioned to enable proton transfer to another water molecule leading to the bulk solvent; Homo sapiens [Small 2006]
- drug development (DHODH represents a potential target for anti-malarial therapy); Plasmodium berghei, Plasmodium vivax, Plasmodium falciparum [Booker 2010]
- medicine; Homo sapiens, Rattus norvegicus [Bader 1998]
- medicine (DHODH represents a potential target for anti-malarial therapy); Plasmodium berghei, Plasmodium vivax, Plasmodium falciparum [Booker 2010]
- medicine (PfDHODH is a promising target for chemotherapeutic intervention in prevention of malaria); Plasmodium falciparum [Heikkilä 2007]
- medicine (background for the development of antipyrimidines with high efficacy for decreasing in situ pyrimidine nucleotide pools in Candida albicans); Candida albicans [Zameitat 2006]
- medicine (development of small molecule inhibitors against DHODH); Homo sapiens [Baumgartner 2006]
- medicine (enzyme inhibition is a mechanism of action that may be relevant for the therapeutic effects of leflunomide); Homo sapiens [Bruneau 1998]
- medicine (great interest in inhibitors as potential therapeutic agents for the treatment of diseases involving aberrant cell proliferation); Homo sapiens, Mus musculus, Rattus norvegicus [Copeland 1995, Bruneau 1998, Ullrich 2001]
- medicine (inhibition of pyrimidine biosynthesis by targeting enzyme activity, mechanism for antimicrobial intervention); Enterococcus faecalis [Marcinkeviciene 2000]
- medicine (molecular target of the antiproliferative, immunosuppressive compound brequinar sodium); Homo sapiens [Davis 1997]
- medicine (promising new target for chemotherapeutic intervention in prevention of malaria, synthesized inhibitors prevent growth of cultured parasites at low micromolar concentrations, interaction of inhibitors with amino acid residues F188, H185, and R265); Plasmodium falciparum [Heikkilä 2007]
- medicine (promising new target for chemotherapeutic intervention in prevention of malaria, synthesized inhibitors show considerable lower affinity for the human DHODH enzyme relative to the Plasmodium DHODH enzyme); Homo sapiens [Heikkilä 2007]
- pharmacology (A77 1726 inhibits cell growth in multiple myeloma cell lines at clinically achievable concentrations by induction of apoptosis. Inhibition of cell growth is partly due to inhibition of multiple myeloma cell proliferation. A77 1726 shows synergistic and additive activity together with genotoxic agents melphalan, treosulfan, and doxorubicin); Homo sapiens [Baumann 2009]
- synthesis (expression of full-length and N-terminally trucated enzyme lacking 29 amino acids in an Escherichia coli system); Homo sapiens [Rodriguez 2020]

Names used:
- class 2 dihydroorotate dehydrogenases; Escherichia coli, Homo sapiens [Fagan 2006]
- DHO-DH; Homo sapiens [Bruneau 1998]
- DHOD; Escherichia coli, Lactococcus lactis, Homo sapiens, Plasmodium falciparum [Rowland 2000, Bjoernberg 1999, Palfey 2001, Small 2006, Stocks 2014]
- DHODase; Homo sapiens, Plasmodium falciparum [Davis 1997, Copeland 1995, Stocks 2014]
- DHODH; Homo sapiens, Mus musculus, Rattus norvegicus, Escherichia coli, Candida albicans, Plasmodium falciparum, Plasmodium berghei, Plasmodium vivax, Toxoplasma gondii [Liu 2000, Ullrich 2001, Fagan 2006, Zameitat 2006, Baumgartner 2006, Heikkilä 2007, Zameitat 2007, Ojha 2010, Hail 2010, Phillips 2010, Booker 2010, Gujjar 2009, Schaefer 2010, Couto 2011, Hegewald 2013, Hey-Mogensen 2014, Zhu 2015, Munier-Lehmann 2015, Nonato 2019, Madak 2018]
- dihydroorotate dehydrogenase; Homo sapiens [Petrovic 2020, Madak 2018]
- ETH_00004975; Eimeria tenella [Matsubayashi 2019]
- hDHODH; Homo sapiens [Petrovic 2020, Madak 2018]
- HsDHODH; Homo sapiens [Heikkilä 2007]
- L-5,6-dihydroorotate:ubiquinone exidoreductase; Homo sapiens [Copeland 1995]
- PfDHODH; Plasmodium falciparum [Heikkilä 2007]

References:
[Rowland 2000] Rowland, P.; Norager, S.; Jensen, K.F.; Larsen, S. Crystallization and preliminary x-ray studies of membrane-associated Escherichia coli dihydroorotate dehydrogenase (2000), Acta Crystallogr. Sect. D, 56, 659-661.
[Bjoernberg 1999] Bjoernberg, O.; Gruener, A.C.; Roepstorff, P.; Jensen, K.F. The activity of Escherichia coli dihydroorotate dehydrogenase is dependent on a conserved loop identified by sequence homology, mutagenesis, and limited proteolysis (1999), Biochemistry, 38, 2899-2908.
[Palfey 2001] Palfey, B.A.; Bjoernberg, O.; Jensen, K.F. Insight into the chemistry of flavin reduction and oxidation in Escherichia coli dihydroorotate dehydrogenase obtained by rapid reaction studies (2001), Biochemistry, 40, 4381-4390.
[Liu 2000] Liu, S.; Neidhardt, E.A.; Grossman, T.H.; Ocain, T.; Clardy, J. Structures of human dihydroorotate dehydrogenase in complex with antiproliferative agents (2000), Structure, 8, 25-33.
[Davis 1997] Davis, J.P.; Copeland, R.A. Histidine to alanine mutants of human dihydroorotate dehydrogenase. Identification of a brequinar-resistant mutant enzyme (1997), Biochem. Pharmacol., 54, 459-465.
[Copeland 1995] Copeland, R.A.; Davis, J.P.; Dowling, R.L.; Lombardo, D.; Murphy, K.B.; Patterson, T.A. Recombinant human dihydroorotate dehydrogenase: expression, purification, and characterization of a catalytically functional truncated enzyme (1995), Arch. Biochem. Biophys., 323, 79-86.
[Bruneau 1998] Bruneau, J.M.; Yea, C.M.; Spinella-Jaegle, S.; Fudali, C.; Woodward, K.; Robson, P.A.; Sautes, C.; Westwood, R.; Kuo, E.A.; Williamson, R.A.; Ruuth, E. Purification of human dihydro-orotate dehydrogenase and its inhibition by A77 1726, the active metabolite of leflunomide (1998), Biochem. J., 336, 299-303.
[Ullrich 2001] Ullrich, A.; Knecht, W.; Fries, M.; Loffler, M. Recombinant expression of N-terminal truncated mutants of the membrane bound mouse, rat and human flavoenzyme dihydroorotate dehydrogenase. A versatile tool to rate inhibitor effects? (2001), Eur. J. Biochem., 268, 1861-1868.
[Bader 1998] Bader, B.; Knecht, W.; Fries, M.; Loffler, M. Expression, purification, and characterization of histidine-tagged rat and human flavoenzyme dihydroorotate dehydrogenase (1998), Protein Expr. Purif., 13, 414-422.
[Krungkrai 1995] Krungkrai, J. Purification, characterization and localization of mitochondrial dihydroorotate dehydrogenase in Plasmodium falciparum, human malaria parasite (1995), Biochim. Biophys. Acta, 1243, 351-360.
[Marcinkeviciene 2000] Marcinkeviciene, J.; Jiang, W.; Locke, G.; Kopcho, L.M.; Rogers, M.J.; Copeland, R.A. A second dihydroorotate dehydrogenase (Type A) of the human pathogen Enterococcus faecalis: expression, purification, and steady-state kinetic mechanism (2000), Arch. Biochem. Biophys., 377, 178-186.
[Loffler 2002] Loffler, M.; Knecht, W.; Rawls, J.; Ullrich, A.; Dietz, C. Drosophila melanogaster dihydroorotate dehydrogenase: the N-terminus is important for biological function in vivo but not for catalytic properties in vitro (2002), Insect Biochem. Mol. Biol., 32, 1159-1169.
[Fagan 2006] Fagan, R.L.; Nelson, M.N.; Pagano, P.M.; Palfey, B.A. Mechanism of flavin reduction in class 2 dihydroorotate dehydrogenases (2006), Biochemistry, 45, 14926-14932.
[Zameitat 2006] Zameitat, E.; Gojkovic, Z.; Knecht, W.; Piskur, J.; Loeffler, M. Biochemical characterization of recombinant dihydroorotate dehydrogenase from the opportunistic pathogenic yeast Candida albicans (2006), FEBS J., 273, 3183-3191.
[Baumgartner 2006] Baumgartner, R.; Walloschek, M.; Kralik, M.; Gotschlich, A.; Tasler, S.; Mies, J.; Leban, J. Dual binding mode of a novel series of DHODH inhibitors (2006), J. Med. Chem., 49, 1239-1247.
[Heikkilä 2007] Heikkilä, T.; Ramsey, C.; Davies, M.; Galtier, C.; Stead, A.M.W.; Johnson, A.P.; Fishwick, C.W.G.; Boa, A.N.; McConkey, G.A. Design and synthesis of potent inhibitors of the malaria parasite dihydroorotate dehydrogenase (2007), J. Med. Chem., 50, 186-191.
[Small 2006] Small, Y.A.; Guallar, V.; Soudackov, A.V.; Hammes-Schiffer, S. Hydrogen bonding pathways in human dihydroorotate dehydrogenase (2006), J. Phys. Chem. B, 110, 19704-19710.
[Zameitat 2007] Zameitat, E.; Freymark, G.; Dietz, C.D.; Loeffler, M.; Boelker, M. Functional expression of human dihydroorotate dehydrogenase (DHODH) in pyr4 mutants of Ustilago maydis allows target validation of DHODH inhibitors in vivo (2007), Appl. Environ. Microbiol., 73, 3371-3379.
[Malmquist 2008] Malmquist, N.A.; Gujjar, R.; Rathod, P.K.; Phillips, M.A. Analysis of flavin oxidation and electron-transfer inhibition in Plasmodium falciparum dihydroorotate dehydrogenase (2008), Biochemistry, 47, 2466-2475.
[Baumann 2009] Baumann, P.; Mandl-Weber, S.; Vรถlkl, A.; Adam, C.; Bumeder, I.; Oduncu, F.; Schmidmaier, R. Dihydroorotate dehydrogenase inhibitor A771726 (leflunomide) induces apoptosis and diminishes proliferation of multiple myeloma cells (2009), Mol. Cancer Ther., 8, 366-375.
[Ojha 2010] Ojha, P.K.; Roy, K. Chemometric modeling, docking and in silico design of triazolopyrimidine-based dihydroorotate dehydrogenase inhibitors as antimalarials (2010), Eur. J. Med. Chem., 45, 4645-4656.
[Hail 2010] Hail, N.; Chen, P.; Kepa, J.J.; Bushman, L.R.; Shearn, C. Dihydroorotate dehydrogenase is required for N-(4-hydroxyphenyl)retinamide-induced reactive oxygen species production and apoptosis (2010), Free Radic. Biol. Med., 49, 109-116.
[Phillips 2010] Phillips, M.A.; Rathod, P.K. Plasmodium dihydroorotate dehydrogenase: a promising target for novel anti-malarial chemotherapy (2010), Infect. Disord. Drug Targets, 10, 226-239.
[Booker 2010] Booker, M.L.; Bastos, C.M.; Kramer, M.L.; Barker, R.H.; Skerlj, R.; Sidhu, A.B.; Deng, X.; Celatka, C.; Cortese, J.F.; Guerrero Bravo, J.E.; Crespo Llado, K.N.; Serrano, A.E.; Angulo-Barturen, I.; Jimenez-Diaz, M.B.; Viera, S.; Garuti, H.; Wittlin, S.; Papastogiannidis, P.; Lin, J.W.; Janse, C.J.; Khan, S.M. Novel inhibitors of Plasmodium falciparum dihydroorotate dehydrogenase with anti-malarial activity in the mouse model (2010), J. Biol. Chem., 285, 33054-33064.
[Gujjar 2009] Gujjar, R.; Marwaha, A.; El Mazouni, F.; White, J.; White, K.L.; Creason, S.; Shackleford, D.M.; Baldwin, J.; Charman, W.N.; Buckner, F.S.; Charman, S.; Rathod, P.K.; Phillips, M.A. Identification of a metabolically stable triazolopyrimidine-based dihydroorotate dehydrogenase inhibitor with antimalarial activity in mice (2009), J. Med. Chem., 52, 1864-1872.
[Schaefer 2010] Schaefer, C.h.M.; Schaefer, M.K.; Loefflerr, M. Region-specific distribution of dihydroorotate dehydrogenase in the rat central nervous system points to pyrimidine de novo synthesis in neurons (2010), Nucleosides Nucleotides Nucleic Acids, 29, 476-481.
[Couto 2011] Couto, S.G.; Cristina Nonato, M.; Costa-Filho, A.J. Site directed spin labeling studies of Escherichia coli dihydroorotate dehydrogenase N-terminal extension (2011), Biochem. Biophys. Res. Commun., 414, 487-492.
[Hegewald 2013] Hegewald, J.; Gross, U.; Bohne, W. Identification of dihydroorotate dehydrogenase as a relevant drug target for 1-hydroxyquinolones in Toxoplasma gondii (2013), Mol. Biochem. Parasitol., 190, 6-15.
[Hey-Mogensen 2014] Hey-Mogensen, M.; Goncalves, R.L.; Orr, A.L.; Brand, M.D. Production of superoxide/H2O2 by dihydroorotate dehydrogenase in rat skeletal muscle mitochondria (2014), Free Radic. Biol. Med., 72, 149-155.
[Zhu 2015] Zhu, J.; Han, L.; Diao, Y.; Ren, X.; Xu, M.; Xu, L.; Li, S.; Li, Q.; Dong, D.; Huang, J.; Liu, X.; Zhao, Z.; Wang, R.; Zhu, L.; Xu, Y.; Qian, X.; Li, H. Design, synthesis, X-ray crystallographic analysis, and biological evaluation of thiazole derivatives as potent and selective inhibitors of human dihydroorotate dehydrogenase (2015), J. Med. Chem., 58, 1123-1139.
[Munier-Lehmann 2015] Munier-Lehmann, H.; Lucas-Hourani, M.; Guillou, S.; Helynck, O.; Zanghi, G.; Noel, A.; Tangy, F.; Vidalain, P.O.; Janin, Y.L. Original 2-(3-alkoxy-1H-pyrazol-1-yl)pyrimidine derivatives as inhibitors of human dihydroorotate dehydrogenase (DHODH) (2015), J. Med. Chem., 58, 860-877.
[Stocks 2014] Stocks, P.A.; Barton, V.; Antoine, T.; Biagini, G.A.; Ward, S.A.; ONeill, P.M. Novel inhibitors of the Plasmodium falciparum electron transport chain (2014), Parasitology, 141, 50-65.
[Nonato 2019] Nonato, M.C.; de Padua, R.A.P.; David, J.S.; Reis, R.A.G.; Tomaleri, G.P.; DMuniz Pereira, H.; Calil, F.A. Structural basis for the design of selective inhibitors for Schistosoma mansoni dihydroorotate dehydrogenase (2019), Biochimie, 158, 180-190 .
[Petrovic 2020] Petrovic, M.; Roschger, C.; Chaudary, S.; Zierer, A.; Mladenovic, M.; Jakovljevic, K.; Markovic, V.; Botta, B.; Joksovic, M. Potent human dihydroorotate dehydrogenase inhibitory activity of new quinoline-4-carboxylic acids derived from phenolic aldehydes synthesis, cytotoxicity, lipophilicity and molecular docking studies (2020), Bioorg. Chem., 105, 104373 .
[Garavito 2019] Garavito, M.F.; Narvaez-Ortiz, H.Y.; Pulido, D.C.; Loeffler, M.; Judelson, H.S.; Restrepo, S.; Zimmermann, B.H. Phytophthora infestans dihydroorotate dehydrogenase is a potential target for chemical control - a comparison with the enzyme from Solanum tuberosum (2019), Front. Microbiol., 10, 1479 .
[Matsubayashi 2019] Matsubayashi, M.; Inaoka, D.; Komatsuya, K.; Hatta, T.; Kawahara, F.; Sakamoto, K.; Hikosaka, K.; Yamagishi, J.; Sasai, K.; Shiba, T.; Harada, S.; Tsuji, N.; Kita, K. Novel characteristics of mitochondrial electron transport chain from Eimeria tenella (2019), Genes (Basel), 10, 29 .
[Madak 2018] Madak, J.; Cuthbertson, C.; Miyata, Y.; Tamura, S.; Petrunak, E.; Stuckey, J.; Han, Y.; He, M.; Sun, D.; Showalter, H.; Neamati, N. Design, synthesis, and biological evaluation of 4-quinoline carboxylic acids as inhibitors of dihydroorotate dehydrogenase (2018), J. Med. Chem., 61, 5162-5186 .
[Rodriguez 2020] Rodriguez, J.M.O.; Krupinska, E.; Wacklin-Knecht, H.; Knecht, W. Preparation of human dihydroorotate dehydrogenase for interaction studies with lipid bilayers (2020), Nucleosides Nucleotides Nucleic Acids, 39, 1306-1319 .